UBX5 (SGD:S000002738)
GO-CAM causal activity model. Organism: Saccharomyces cerevisiae S288C.

Annotated activities:
- UBX5 has ubiquitin binding / ATPase binding; part of proteasome-mediated ubiquitin-dependent protein catabolic process [PMID 21211725, PMID 38401542]
Other statements:
- UBX5 (located in cytoplasm) [PMID 14562095]
- UBX5 (located in nucleus) [PMID 14562095]